Pathway figure: Alternative downstream compounds-induced EGFR-TKIs resistance
Paper: EGFR-TKIs resistance via EGFR-independent signaling pathways. Qian Liu, et al. Mol Cancer. 2018;17:53. PMC5817859, F2
Possible Homo sapiens genes, matched automatically to the figure's text: EGR1, PTEN, MTOR, EGFR

Caption: Alternative downstream compounds-induced EGFR-TKIs resistance. 1. PTEN loss: suppressed HGR1 downregulates PTEN expression which in general inhibits the PI3K/Akt activation. 2. PIK3CA mutation-drived abnormal activation of PI3K pathway. 3. BRAF mutation-drived abnormal activation of MAPK signaling axis
